(R,R)-butanediol biosynthesis (MetaCyc pathway)

2 reactions in ModelSEED biochemistry, ordered through shared intermediates.

1. NAD + BDOH <=> NADH + H+ + ACTN
  (R,R)-Butane-2,3-diol:NAD+ oxidoreductase, rxn02112; EC 1.1.1.4; dG'0 2.3 +/- 0.9 kcal/mol (openTECR)
2. NAD + BDOH <=> NADH + H+ + (R)-Acetoin
  (R,R)-Butane-2,3-diol:NAD+ oxidoreductase, rxn39373; EC 1.1.1.4; dG'0 2.3 +/- 0.9 kcal/mol (openTECR)

Classes: 2,3-Butanediol Degradation; Butanediol Biosynthesis; Alcohol Degradation; Fermentation to Alcohols; ; Generation of Precursor Metabolite and Energy; Degradation/Utilization/Assimilation

Contained in: superpathway of (R,R)-butanediol biosynthesis; superpathway of 2,3-butanediol biosynthesis